Organism: Arabidopsis thaliana
Source: AraCyc 15.0

Reaction steps:
1. 2 superoxide + 2 H+ => hydrogen peroxide + oxygen (EC 1.15.1.1)
   enzyme: superoxide dismutase, encoded by AT3G56350.1, AT4G26820.1, AT4G00651.1; evidence: computational
   enzyme: superoxide dismutase (Cu-Zn), encoded by CSD2 (AT2G28190.1); evidence: experimental, PMID 9765550, 10550898, 16126858
   enzyme: superoxide dismutase (Fe), encoded by FSD3 (AT5G23310.1), FSD2 (AT5G51100.1); evidence: experimental, PMID 9765550
   enzyme: superoxide dismutase (Cu-Zn), encoded by CSD3 (AT5G18100.1); evidence: experimental, PMID 9765550, 16126858
   enzyme: superoxide dismutase (Cu-Zn), encoded by CSD1 (AT1G08830.1); evidence: computational, experimental, PMID 1731963, 9765550, 10550898, 16126858
   enzyme: superoxide dismutase (Fe), encoded by FSD1 (AT4G25100.1); evidence: experimental, PMID 2263641, 9765550
   enzyme: superoxide dismutase (Mn), encoded by MSD1 (AT3G10920.1); evidence: experimental, PMID 9765550
2. 2 hydrogen peroxide => 2 H2O + oxygen (EC 1.11.1.21, 1.11.1.6)
   enzyme: catalase, encoded by CAT3 (AT1G20620.1); evidence: experimental, PMID 8668130, 8819328, 9214587
   enzyme: catalase, encoded by AT1G20620.6; evidence: computational
   enzyme: catalase, encoded by CAT1 (AT1G20630.1); evidence: experimental, PMID 8819328, 9214587
   enzyme: catalase, encoded by CAT2 (AT4G35090.1); evidence: computational, experimental, PMID 16669103, 8819328, 12232134, 9214587
3. hydrogen peroxide + Fe2+ => hydroxyl radical + OH- + Fe3+ (spontaneous)
   follows step 1
4. hydrogen peroxide + 2 glutathione => glutathione disulfide + 2 H2O (EC 1.11.1.9)
   enzyme: glutathione peroxidase, encoded by AT1G63460.1, AT3G63080.1, AT2G43350.1, AT2G48150.1, AT2G30870.1; evidence: computational
   enzyme: glutathione peroxidase, encoded by GSTF9 (AT2G30860.1); evidence: experimental, PMID 16538523
   follows step 1

Genes (19): AT3G56350, CSD2, FSD3, CSD3, AT4G26820, CSD1, FSD2, FSD1, AT4G00651, MSD1, CAT3, CAT1, CAT2, GPX8, GSTF9, GPX5, GPX3, GPX4, GSTF10

This is the pathway reactive oxygen species degradation

Identifier: DETOX1-PWY-1
Synonyms: removal of superoxide radicals
Pathway class: Reactive Oxygen Specie Degradation
Sub-pathways: superoxide radicals degradation

Summary:
General Background

All organisms living in an aerobic environment are exposed to reactive oxygen species (ROS) that are formed through metabolic processes and various environmental stresses [PMID 11997379]. ROS are unstable and extremely reactive, the chemical reactivity induces lipid peroxidation and protein oxidation/degradation [PMID 10638941]. The effect of ROS on cell fate depends on the level at which they are present.

There are three main types of ROS: superoxide arises from the mitochondrial respiratory chain and is constitutively present in cells; hydrogen peroxide arises from dismutation of oxygen or the action of oxidase enzymes; and highly reactive hydroxyl radical produced from the decomposition of hydrogen peroxide, modifies purine and pyrimidine bases and cause DNA strand breaks [PMID 24511533]. 

ROS levels in moderation have a normal physiological role in health, controlling inflammatory and immune responses and participating in signal transduction. However, unbalanced levels of ROS are related to many disorders, including cardiovascular disease, Alzheimer's disease, pulmonary diseases, diabetes, aging and cancer. 

Most aerobic organisms have developed defense systems to scavenge oxidative radicals and combat oxidative stress, in the form of enzymes that can detoxify ROS. Since ROS can be found in any compartment of the eukaryotic cell, organisms have developed small gene families encoding specific enzymes that operate in the various cell compartments [PMID 9765550, 9214587].

About this Pathway

The superoxide dismutases (SODs) represent the first line of defense against ROS, converting superoxide radicals to hydrogen peroxide and water [PMID 2853161]. SODs are differentiated with regard to their metal cofactor. There are manganese-dependent and copper/zinc-dependent SODs, which differ not only in their metal cofactor but also in their subcellular location. Human superoxide dismutase [Mn] is found in the mitochondrion and is structurally very similar to bacterial FeSODs. 

In mammals the superoxide dismutase [Cu-Zn] operates in the cytosol and the extracellular superoxide dismutase [Cu-Zn] operates outside the cell. Both are structurally different from superoxide dismutase [Mn] because of the different electrical properties of copper in comparison to manganese, which results in a major structural change in the protein [PMID 11997379]. 

Hydrogen peroxide can be converted to water and/or oxygen by the glutathione peroxidases or by catalase [PMID 10666617]. In mammals catalases are found in the peroxisome.

Hydrogen peroxide can also spontaneously form hydroxyl radical. Due to its extremely short life time the hydroxyl radical cannot be eliminated by an enzymatic reaction and reacts with many types of biomolecules (see for example pathway oxidized GTP and dGTP detoxification which describes the repair of nucleotide damage caused by hydroxyl radicals). The radical can be neutralized by interaction with antioxidants such as L-ascorbate.
